# Butylidenephthalide
KEGG compound C16924

Properties
* Formula: C12H12O2
* Exact mass: 188.0837
* Mol weight: 188.22

Cross-references
* CAS: 551-08-6
* PubChem: 96023416
* ChEBI: 196485 68233
* KNApSAcK: C00029489 C00041976
* NIKKAJI: J167.327K
